Relations of Homo sapiens ELDR in Comparative Toxicogenomics Database, through Pathway Commons

ELDR is affected by aristolochic acid A [PMID 33212167].